A drug

[Properties]
- Formula: C20H36N. Cl
- Exact mass: 325.2536
- Mol weight: 325.96

[Efficacy]
- Antiseptic

Name of this drug: Miripirium chloride (INN)
KEGG drug D10217
Also called: Quatresin

[Cross-references]
- CAS: 2748-88-1
- PubChem: 163312248
